2'-deoxy-N4-(2-(4-nitrophenyl)ethoxycarbonyl)-5-azacytidine
Homo sapiens, Comparative Toxicogenomics Database, MeSH C530888

Interactions in context:
- CES1 protein affects the cleavage of and results in increased activity of 2'-deoxy-N4-(2-(4-nitrophenyl)ethoxycarbonyl)-5-azacytidine (PMID 18499340)

Effects on cell and tissue processes:
- 2'-deoxy-N4-(2-(4-nitrophenyl)ethoxycarbonyl)-5-azacytidine results in decreased DNA methylation, in Liver, Cell Line, Tumor (PMID 18499340)
